Left side:
- hexan-1-ol: CHEBI:87393; formula C6H14O, charge 0; SMILES CCCCCCO
- NADP(+) [NADP(3−)]: CHEBI:58349; formula C21H25N7O17P3, charge -3; SMILES NC(=O)c1ccc[n+]([C@@H]2O[C@H](COP(=O)([O-])OP(=O)([O-])OC[C@H]3O[C@@H](n4cnc5c(N)ncnc54)[C@H](OP(=O)([O-])[O-])[C@@H]3O)[C@@H](O)[C@H]2O)c1
Right side:
- hexanal: CHEBI:88528; formula C6H12O, charge 0; SMILES CCCCCC=O
- NADPH [NADPH(4−)]: CHEBI:57783; formula C21H26N7O17P3, charge -4; SMILES NC(=O)C1=CN([C@@H]2O[C@H](COP(=O)([O-])OP(=O)([O-])OC[C@H]3O[C@@H](n4cnc5c(N)ncnc54)[C@H](OP(=O)([O-])[O-])[C@@H]3O)[C@@H](O)[C@H]2O)C=CC1
- H(+) [hydron]: CHEBI:15378; formula H, charge 1; SMILES [H+]
Reaction SMILES (left to right): CCCCCCO.NC(=O)C1=CC=C[N+]([C@@H]2O[C@H](COP(=O)([O-])OP(=O)([O-])OC[C@H]3O[C@@H](N4C=NC5=C4N=CN=C5N)[C@H](OP(=O)([O-])[O-])[C@@H]3O)[C@@H](O)[C@H]2O)=C1>>[H]C(=O)CCCCC.NC(=O)C1=CN([C@@H]2O[C@H](COP(=O)([O-])OP(=O)([O-])OC[C@H]3O[C@@H](N4C=NC5=C4N=CN=C5N)[C@H](OP(=O)([O-])[O-])[C@@H]3O)[C@@H](O)[C@H]2O)C=CC1.[H+]
Status: approved, chemically balanced.

Enzymes curated in Swiss-Prot (4 proteins, 3 organisms):
- Homo sapiens (Human): AKR1B10, Aldo-keto reductase family 1 member B10 (O60218; physiological direction right-to-left; experimental; PMID:36966166)
- Mus musculus (Mouse): Rdh11, Retinol dehydrogenase 11 (Q9QYF1; experimental; PMID:12807874)
- Saccharomyces cerevisiae (strain ATCC 204508 / S288c) (Baker's yeast): ADH6, NADP-dependent alcohol dehydrogenase 6 (Q04894; experimental; PMID:11742541); YPR1, Aldehyde reductase YPR1 (Q12458; physiological direction right-to-left; experimental; PMID:12210903)

Literature: PMID:12210903, PMID:12807874

These participants make up RHEA:58404: hexan-1-ol + NADP(+) = hexanal + NADPH + H(+)
Gene Ontology function: GO:0008106 alcohol dehydrogenase (NADP+) activity
Specific form of: a medium-chain primary fatty alcohol + NADP(+) = a medium-chain fatty aldehyde + NADPH + H(+) (RHEA:58364)
